3alpha-hydroxycholanate dehydrogenase (NAD+)
KEGG ortholog K22604
EC: 1.1.1.52

Pathways:
- Secondary bile acid biosynthesis (map00121)

Functional classification:
- Enzymes > 1. Oxidoreductases > 1.1  Acting on the CH-OH group of donors > 1.1.1  With NAD+ or NADP+ as acceptor > 1.1.1.52  3alpha-hydroxycholanate dehydrogenase (NAD+)

Cross-references:
- COG: COG1028
- GO: 0047043

References:
- Devlin AS and Fischbach MA. A biosynthetic pathway for a prominent class of microbiota-derived bile acids. Nat Chem Biol 11:685-90 (2015) doi:10.1038/nchembio.1864
